MNXR99709: Fumarate:sulfate antiport, mitochondrial

Reaction: sulfate [side 1] + fumarate [side 2] = sulfate [side 2] + fumarate [side 1]
Mass and charge balanced. Transport between compartments.
Compounds:
- sulfate (MNXM58; chebi:16189), O4S, charge -2, SMILES O=S(=O)([O-])[O-]
- fumarate (MNXM737340; chebi:29806), C4H2O4, charge -2, SMILES O=C([O-])/C=C/C(=O)[O-]

The same reaction in each source database:
- BiGG FUMSO4tm (Fumarate:sulfate antiport, mitochondrial): Sulfate [cytosol] + Fumarate [mitochondrion] = Fumarate [cytosol] + Sulfate [mitochondrion]
- VMH FUMSO4tm: Fumarate [cytosol] + sulfate [mitochondrion] => Fumarate [mitochondrion] + sulfate [cytosol]
